Pathway figure: Substrate stiffness modulates bone marrow-derived macrophage polarization through NFKB signaling pathway
Paper: Substrate stiffness modulates bone marrow-derived macrophage polarization through NF-κB signaling pathway. Mimi Chen, et al. Bioact Mater. 2020 Dec;5(4):880-890. PMC7332470, GA1
Possible Homo sapiens genes, matched automatically to the figure's text: NLK, CD8B, CD86, MRC1, TAM

Caption: Figure.
